Relations of Homo sapiens GP1BA in Comparative Toxicogenomics Database, through Pathway Commons
Gene-to-gene relations here were derived automatically, often by joining two papers through a shared chemical. They need not mean that one gene acts on the other.

GP1BA has its expression controlled by THPO.
GP1BA is affected by LY294002 [PMID 20523355]; N-acetyl-L-cysteine [PMID 20523355]; S-(1,2-dichlorovinyl)-L-cysteine [PMID 35811015]; Trolox [PMID 20523355]; U0126 [PMID 20523355]; amphotericin B [PMID 28534445]; anthra[1,9-cd]pyrazol-6(2H)-one [PMID 20523355]; aristolochic acid A [PMID 33212167]; atrazine [PMID 22378314]; benzene [PMID 19162166]; cholesterol [PMID 26296894]; lipopolysaccharide [PMID 35811015]; phorbol 13-acetate 12-myristate [PMID 20523355]; prothioconazole [PMID 35048155]; urethane [PMID 28818685].
GP1BA is in a complex with GP5 [PMID 14681455, 16293600, 23336709, 25297919]; GP9 [PMID 14681455, 16293600, 23336709, 25297919]; VWF [PMID 7887899].